Regulon: Cagg_3094 regulon
Organism: Roseiflexus sp. RS-1
Source: RegPrecise 3
Regulator type: Transcription factor
Size: 3 genes in 1 operons
Method: comparative genomics reconstruction; positions are relative to the first gene's start codon
Biological process: Creatinine utilization
Regulator family: GntR/Others
Regulator locus tag: RoseRS_0051
Regulog: Cagg_3094 - Chloroflexia

Regulated operons:
Operon Cagg_3094-COG1804-mvaB
  Sites: TATTTGTATACAATCT at -189 (score 5.4); GGATTGTATACAATCT at -24 (score 5.5)
  Cagg_3094 (RoseRS_0051): Transcriptional regulator, GntR family
  COG1804 (RoseRS_0050): Predicted acyl-CoA transferases/carnitine dehydratase
  mvaB (RoseRS_0049): Hydroxymethylglutaryl-CoA lyase (EC 4.1.3.4)
